MNXR152835: Acyl CpA oxidase tetradecanoyl CoA peroxisomal

Reaction: (2E)-tetradecenoyl-CoA (MNXM1104173) + H2O2 (MNXM732620) = tetradecanoyl-CoA (MNXM1104283) + O2 (MNXM735438)
Mass and charge balanced.
Compounds:
- (2E)-tetradecenoyl-CoA (MNXM1104173; chebi:61405), C35H56N7O17P3S, charge -4, SMILES CCCCCCCCCCC/C=C/C(=O)SCCNC(=O)CCNC(=O)[C@H](O)C(C)(C)COP(=O)([O-])OP(=O)([O-])OC[C@H]1O[C@@H](N2C=NC3=C2N=CN=C3N)[C@H](O)[C@@H]1OP(=O)([O-])[O-]
- H2O2 (MNXM732620; chebi:16240), H2O2, charge 0, SMILES [H]OO[H]
- tetradecanoyl-CoA (MNXM1104283; chebi:57385), C35H58N7O17P3S, charge -4, SMILES CCCCCCCCCCCCCC(=O)SCCNC(=O)CCNC(=O)[C@H](O)C(C)(C)COP(=O)([O-])OP(=O)([O-])OC[C@H]1O[C@@H](N2C=NC3=C2N=CN=C3N)[C@H](O)[C@@H]1OP(=O)([O-])[O-]
- O2 (MNXM735438; chebi:15379), O2, charge 0, SMILES O=O
EC numbers: 1.3.3.6 (acyl-CoA oxidase)

The same reaction in each source database:
- BiGG ACOAO6p (Acyl CpA oxidase tetradecanoyl CoA peroxisomal): Hydrogen peroxide + Trans-Tetradec-2-enoyl-CoA = O2 O2 + Tetradecanoyl-CoA (n-C14:0CoA)
- BiGG r1444 (Acyl-CoA Oxidase): Hydrogen peroxide + (2E)-Tetradecenoyl Coenzyme A = O2 O2 + Tetradecanoyl-CoA (n-C14:0CoA)
- Rhea 40183: tetradecanoyl-CoA + O2 = (2E)-tetradecenoyl-CoA + H2O2
- SABIO-RK 6526: O2 + Myristoyl-CoA = H2O2 + trans-Tetradec-2-enoyl-CoA
- ModelSEED rxn09477 (acyl-CoA oxidase; ACYL-COA-OXIDASE-RXN.x.metaexp.CPD0-2120_TETRADECANOYL-COA; acyl coenzyme A oxidase; acyl-CoA:oxygen 2-oxidoreductase; acyl-CpA oxidase (tetradecanoyl-CoA); fatty acyl-CoA oxidase; fatty acyl-coenzyme A oxidase): O2 + Myristoyl-CoA = H2O2 + (2E)-Tetradecenoyl-CoA
- ModelSEED rxn35692 (acyl-CoA oxidase; ACYL-COA-OXIDASE-RXN.c.metaexp.CPD0-2120_TETRADECANOYL-COA; acyl coenzyme A oxidase; acyl-CoA:oxygen 2-oxidoreductase; acyl-CpA oxidase (tetradecanoyl-CoA); fatty acyl-CoA oxidase; fatty acyl-coenzyme A oxidase): O2 + Myristoyl-CoA = H2O2 + (2E)-Tetradecenoyl-CoA
- VMH r1444: Tetradecanoyl-CoA (n-C14:0CoA) + O2 => Hydrogen peroxide + trans-tetradec-2-enoyl-CoA(4-)
